Pathway figure: Gene-gene interaction among genes associated with atypical antipsychotic-induced lipid disturbances
Paper: Progress in Genetic Polymorphisms Related to Lipid Disturbances Induced by Atypical Antipsychotic Drugs. Nana Li, et al. Front Pharmacol. 2019;10:1669. PMC7011106, F2
Text mining of the figure suggests these Homo sapiens genes: NPY, AGRP, LEP, HTR2C, BDNF, DRD2, MC4R, POMC, CNR1, ADRA2A, INSIG2

Caption: Gene-gene interaction among genes associated with atypical antipsychotic-induced lipid disturbances. The central and peripheral pathways are separated by brain-blood barrier, with leptin through it. Neuropeptide Y (NPY)/agouti-related protein (AgRP) neurons and pro-opiomelanocortin (POMC) neurons play a fundamental role in the downstream of the pathway of LEP, CNR1, and HTR2C. NPY is an orexigenic mediator whereas melanocortin-4 receptor (MC4R) exert anorexigenic effects. HTR2C mediates the effects of multiple genes, such as LEP, CNR1, and BDNF. Dopamine regulate appetite mainly through brain reward circuits. As a bridge between the central and peripheral ways, leptin inhibits food intake by triggering multiple signaling cascades like NPY, MC4R, CNR1. In peripheral tissues, multiple hormones or peptides modulating lipid metabolism, such as leptin, neuropeptide Y, melanocortin, endocannabinoids, insulin, and norepinephrine etc. Inhibition of lipolysis and stimulation of lipogenesis lead to hyperlipemia and obesity. The solid and dotted lines indicate upregulation and downregulation respectively. ↑: activated by AAPDs; ↓: inhibited by AAPDs; yellow arrows indicate compensatory effects rather than direct effects; NE, norepinephrine.
